microcin C intermediate 5 (cpd47492) in ModelSEED biochemistry

formula C43H69N18O20PS, charge 0, mass 1221.16; SMILES CSCC[C@H](NC=O)C(=O)N[C@@H](CCCNC(N)=[NH2+])C(=O)N[C@H](C(=O)NCC(=O)N[C@@H](CC(N)=O)C(=O)N[C@@H](C)C(=O)N[C@@H](CC(=O)[O-])C(=O)NP(=O)(OCC[C@H]([NH3+])C(=O)[O-])OC[C@H]1O[C@@H](n2cnc3c(N)ncnc32)[C@H](O)[C@@H]1O)[C@@H](C)O; InChIKey DGNUJEXEBFHTEJ-MFPFWJOFSA-N

MetaCyc CPD-25929

Formed in:
- S-Adenosyl-L-methionine + microcin C intermediate 4 <=> 5-Methylthioadenosine + microcin C intermediate 5 (rxn57356)
Consumed in:
- H+ + microcin C intermediate 5 => CO2 + Microcin C (rxn59116)